Pathway: UMP biosynthesis via salvage pathway
Organism: Bacillus cereus (strain ZK / E33L)

Class: Pyrimidine metabolism

Sub-pathway: UMP from uracil
Step 1 of 1: Uracil phosphoribosyltransferase, gene upp (BCE33L5014), UniProt Q630T4, EC 2.4.2.9
  UMP + diphosphate = 5-phospho-alpha-D-ribose 1-diphosphate + uracil [RHEA:13017]
  Cofactors: Mg(2+)
  Regulation: Allosterically activated by GTP.
  Function: Catalyzes the conversion of uracil and 5-phospho-alpha-D-ribose 1-diphosphate (PRPP) to UMP and diphosphate.
  Evidence for the pathway: by sequence model

Sub-pathway: UMP from uridine
Step 1 of 1: Uridine kinase, gene udk (BCE33L4124), UniProt Q634G4, EC 2.7.1.48
  uridine + ATP = UMP + ADP + H(+) [RHEA:16825]
  cytidine + ATP = CMP + ADP + H(+) [RHEA:24674]
  Location: Cytoplasm
  Evidence for the pathway: by sequence model
